Type: protein
Organism: Homo sapiens

Targets:
- [this protein] up-regulates the quantity of SYT1 by binding. PMID 26903854
- [this protein] up-regulates the quantity of VAMP2 by binding. PMID 26903854

Regulator: SNAP91
Identifier: O60641
Protein name: Clathrin coat assembly protein AP180